UFT(R) drug
Homo sapiens, Comparative Toxicogenomics Database, MeSH C096910

UFT(R) drug results in increased expression of mRNA:
- SLC29A1 (PMID 16868479)
